Organism: Oleidesulfovibrio alaskensis (strain ATCC BAA-1058 / DSM 17464 / G20) (Desulfovibrio alaskensis)

Sub-pathway: L-arginine from L-ornithine and carbamoyl phosphate
Step 1 of 3: Ornithine carbamoyltransferase, gene argF (Dde_2532), UniProt Q30YB7, EC 2.1.3.3
  carbamoyl phosphate + L-ornithine = L-citrulline + phosphate + H(+) [RHEA:19513]
  Location: Cytoplasm
  Evidence for the pathway: by sequence model
Step 2 of 3: Argininosuccinate synthase, gene argG (Dde_2531), UniProt Q30YB8, EC 6.3.4.5
  L-citrulline + L-aspartate + ATP = 2-(N(omega)-L-arginino)succinate + AMP + diphosphate + H(+) [RHEA:10932]
  Location: Cytoplasm
  Evidence for the pathway: by sequence model
Step 3 of 3: Argininosuccinate lyase, gene argH (Dde_2530), UniProt Q30YB9, EC 4.3.2.1
  2-(N(omega)-L-arginino)succinate = fumarate + L-arginine [RHEA:24020]
  Location: Cytoplasm
  Evidence for the pathway: by sequence model

Sub-pathway: N(2)-acetyl-L-ornithine from L-glutamate
Step 2 of 4: Acetylglutamate kinase, gene argB (Dde_2015), UniProt Q30ZT4, EC 2.7.2.8
  N-acetyl-L-glutamate + ATP = N-acetyl-L-glutamyl 5-phosphate + ADP [RHEA:14629]
  Location: Cytoplasm
  Evidence for the pathway: by sequence model

Pathway: L-arginine biosynthesis (amino-acid biosynthesis) in Oleidesulfovibrio alaskensis (strain ATCC BAA-1058 / DSM 17464 / G20) (Desulfovibrio alaskensis).
